Relations of Homo sapiens FAM185A in Comparative Toxicogenomics Database, through Pathway Commons

FAM185A is affected by Arsenic [PMID 25304211]; Resveratrol [PMID 23557933]; aflatoxin B1 [PMID 30157460]; avobenzone [PMID 31016361]; cisplatin [PMID 27392435]; dicrotophos [PMID 28302478]; valproic acid [PMID 29154799].